Amaranth Dye
Homo sapiens, Comparative Toxicogenomics Database, MeSH D000548

Amaranth Dye results in decreased activity of protein:
- CYP3A4 (PMID 20041016)

Effects on cell and tissue processes:
- Amaranth Dye affects cellular response to DNA damage stimulus, in Blood Cells (PMID 20667460)
- Amaranth Dye results in increased negative regulation of cell division, in Blood Cells (PMID 20667460)
- Amaranth Dye results in decreased viral process, in Muscles, Cell Line, Tumor (PMID 31167919)
